# Nucleoli;Nucleoli rim
Organism: Homo sapiens
Source: HPA subcellular, main location

Members (55):
ACSL3, AZIN1, BOP1, BPGM, C1orf210, CC2D2B, CCDC59, CPS1, DIMT1, DNTTIP2, DPH6, DPPA4, EBNA1BP2, EMX1, EXOSC10, FEZ2, FTSJ3, GNL2, GRWD1, GTPBP4, HELZ, HERPUD2, KDM6A, KNOP1, KRR1, L3MBTL3, LRRC23, LRWD1, MAGEH1, MAPKBP1, MFSD9, MPHOSPH10, NIFK, NOC3L, NTRK3, PHLDA1, PLPP4, PTMS, RESF1, RPF2, SETD7, SH3TC1, SURF2, SURF6, TMA7, TP53TG5, USP36, USP46, UTP18, ZFAND2B
ZFP41, ZNF404, ZNF668, ZNF800, ZNF860